Target: MAGEA4
Organism: Homo sapiens
Identifier: P43358
Protein name: Melanoma-associated antigen 4

Regulation collected from pathway and interaction resources:
1. Binding partners, no direction known: AMOT [HINT, HuRI, IntAct; PMID 33961781, 31515488]; HLA-A [BioGRID, HINT, HPRD, SPIKE; PMID 11502003, 21815906, 32532817, 37100770, 16189514]; PSMD10 [HPRD, Lit-BM-17, SPIKE; PMID 12525503, 16189514]; RAD18 [HINT, HuRI, IntAct; PMID 27377895, 33961781, 32296183]; TEKT4 [HPRD, HuRI, IntAct, SPIKE; PMID 16189514, 31515488, 32296183, 17145710]; TRIM69 [HPRD, HuRI, IntAct, SPIKE; PMID 16189514, 21516116, 31515488]; TSPYL1 [HINT, HuRI; PMID 33961781]; TSPYL4 [HINT, HuRI, IntAct; PMID 33961781, 32296183]; UBXN6 [HuRI, IntAct; PMID 31515488, 32296183]; UQCRB [HINT, HPRD, HuRI, IntAct, SPIKE; PMID 33961781, 16189514, 32296183]

Intercellular roles and location: intracellular